PI4K2B, phosphatidylinositol 4-kinase type 2 beta (Homo sapiens)
============================================================

Lipid-related gene in the LIPID MAPS Proteome Database (LMP006637). Gene ID 55300. UniProt Q8TCG2.

Synonyms: PI4KIIB; PIK42B
Alternate names: phosphatidylinositol 4-kinase type 2-beta; PI4KII-BETA; phosphatidylinositol 4-kinase type II-beta; phosphatidylinositol 4-kinase type-II beta
Map Location: 4p15.2
EC Number: 2.7.1.67
Summary: Phosphatidylinositol 4-kinases (PI4Ks) phosphorylate phosphatidylinositol to generate phosphatidylinositol 4-phosphate (PIP), an immediate precursor of several important signaling and scaffolding molecules. PIP itself may also have direct functional and structural roles. PI4K2B is a primarily cytosolic PI4K that is recruited to membranes, where it stimulates phosphatidylinositol 4,5-bisphosphate synthesis (Wei et al., 2002 [PubMed 12324459]).[supplied by OMIM, Jun 2008]
Catalytic Activity: ATP + 1-phosphatidyl-1D-myo-inositol = ADP + 1-phosphatidyl-1D-myo-inositol 4-phosphate.
Enzyme Regulation: Recruited and activated by membrane association. Binding to the microsomal membrane has been shown to enhance its activity.
Function: Together with PI4K2A and the type III PI4Ks (PIK4CA and PIK4CB) it contributes to the overall PI4-kinase activity of the cell. This contribution may be especially significant in plasma membrane, endosomal and Golgi compartments. The phosphorylation of phosphatidylinositol (PI) to PI4P is the first committed step in the generation of phosphatidylinositol 4,5-bisphosphate (PIP2), a precursor of the second messenger inositol 1,4,5-trisphosphate (InsP3). Contributes to the production of InsP3 in stimulated cells and is likely to be involved in the regulation of vesicular trafficking.
Similarity: Belongs to the PI3/PI4-kinase family. Type II PI4K subfamily.
Similarity: Contains 1 PI3K/PI4K domain.
Subcellular Location: Cytoplasm. Membrane. Note=Mostly cytoplasmic but also found associated with the plasma membrane, the Golgi and endosomes. Compared to PI4K2A, a larger fraction of PI4K2B is cytosolic due to a smaller extent of palmitoylation. Translocates to membranes where it is recruited by PDGF stimulation by a Rac- GTP-dependent mechanism.
Tissue Specificity: Widely expressed.
Reactome pathways: Synthesis of PIPs at the early endosome membrane; Synthesis of PIPs at the ER membrane; Synthesis of PIPs at the Golgi membrane; Synthesis of PIPs at the plasma membrane
GO function: 1-phosphatidylinositol 4-kinase activity (IEA); ATP binding (IEA)
GO process: phosphatidylinositol biosynthetic process (TAS); phospholipid metabolic process (TAS); small molecule metabolic process (TAS)
GO component: cytoplasm (IDA); cytosol (TAS); membrane (IDA)
Domains: Phosphatidylinositol 3-/4-kinase, catalytic domain